Possible Homo sapiens genes, matched automatically to the figure's text: ABCA1, APOA2, ALB, CLU, APOA1, APOE, PON1

Caption: A hypothetical biochemical pathway that could explain the PON1 alterations observed in the CCl4-administered rats. Free radical-induced liver impairment would result in a decrease in PPARδ gene expression and, as a consequence, in PON1 gene expression. It would also induce an inhibition of ABCA1, a decrease in HDL synthesis and, therefore, a decrease in serum PON1 concentration. Serum lactonase activity would be decreased secondarily to these changes and, as well, due to a direct inhibition by free radicals. Intrahepatic PON1 levels would be increased as a consequence of a decreased protein degradation.
Paper: Paraoxonase-1 is related to inflammation, fibrosis and PPAR delta in experimental liver disease. Judit Marsillach, et al. BMC Gastroenterol. 2009;9:3-3. PMC2632645, F7
Pathway figure: A hypothetical biochemical pathway that could explain the PON1 alterations observed in the CCl4-administered rats
